stachydrine
Rattus norvegicus, Comparative Toxicogenomics Database, MeSH C003342

Effects on cell and tissue processes:
- [Indomethacin affects amino acid metabolic process] which results in decreased abundance of stachydrine, in Serum (PMID 36868495)
